MNXR173394: R04592

Reaction: (25R)-3alpha,7alpha,12alpha-trihydroxy-5beta-cholestan-26-oyl-CoA + FAD = FADH2 + 2 H(+) + (24E)-3alpha,7alpha,12alpha-trihydroxy-5beta-cholest-24-en-26-oyl-CoA
Mass and charge balanced.
Compounds:
- (25R)-3alpha,7alpha,12alpha-trihydroxy-5beta-cholestan-26-oyl-CoA (MNXM1103601; chebi:58677), C48H76N7O20P3S, charge -4, SMILES C[C@H](CCC[C@@H](C)[C@H]1CC[C@H]2[C@@H]3[C@H](O)C[C@@H]4C[C@H](O)CC[C@]4(C)[C@H]3C[C@H](O)[C@]12C)C(=O)SCCNC(=O)CCNC(=O)[C@H](O)C(C)(C)COP(=O)([O-])OP(=O)([O-])OC[C@H]1O[C@@H](N2C=NC3=C2N=CN=C3N)[C@H](O)[C@@H]1OP(=O)([O-])[O-]
- FAD (MNXM1364149; chebi:57692), C27H33N9O15P2, charge 0, SMILES CC1=CC2=C(C=C1C)N(C[C@H](O)[C@H](O)[C@H](O)COP(=O)(O)OP(=O)(O)OC[C@H]1O[C@@H](N3C=NC4=C3N=CN=C4N)[C@H](O)[C@@H]1O)C1=NC(=O)NC(=O)C1=N2
- FADH2 (MNXM1105762; chebi:58307), C27H33N9O15P2, charge -2, SMILES CC1=CC2=C(C=C1C)N(C[C@H](O)[C@H](O)[C@H](O)COP(=O)([O-])OP(=O)([O-])OC[C@H]1O[C@@H](N3C=NC4=C3N=CN=C4N)[C@H](O)[C@@H]1O)C1=C(N2)C(=O)NC(=O)N1
- H(+) (MNXM1; mnx:PROTON), H, charge 1, SMILES [H+]
- (24E)-3alpha,7alpha,12alpha-trihydroxy-5beta-cholest-24-en-26-oyl-CoA (MNXM2747; chebi:59879), C48H74N7O20P3S, charge -4, SMILES C/C(=C\CC[C@@H](C)[C@H]1CC[C@H]2[C@@H]3[C@H](O)C[C@@H]4C[C@H](O)CC[C@]4(C)[C@H]3C[C@H](O)[C@]12C)C(=O)SCCNC(=O)CCNC(=O)[C@H](O)C(C)(C)COP(=O)([O-])OP(=O)([O-])OC[C@H]1O[C@@H](N2C=NC3=C2N=CN=C3N)[C@H](O)[C@@H]1OP(=O)([O-])[O-]
EC numbers: 1.3.99.-

The same reaction in each source database:
- ModelSEED rxn15479 (R04592): FAD + (25R)-3alpha,7alpha,12alpha-Trihydroxy-5beta-cholestan-26-oyl-CoA = FADH2 + 3alpha,7alpha,12alpha-Trihydroxy-5beta-cholest-24-enoyl-CoA
